Organism: Pseudomonas syringae pv. tomato str. DC3000
Source: RegPrecise 3
Regulator type: Transcription factor
Regulation mode: repressor
Size: 3 genes in 3 operons
Method: comparative genomics reconstruction; positions are relative to the first gene's start codon

Regulated operons:
- nrdB. Sites: TCACTATATGCTGCGC at -447 (score 4.4); ACACTACATAAGGGAT at -415 (score 3.9). Genes: nrdB (PSPTO1661): Ribonucleotide reductase of class Ia (aerobic), beta subunit (EC 1.17.4.1).
- nrdA. Site: ACCCTACATGTAGGGT at -352 (score 5). Genes: nrdA (PSPTO1671): Ribonucleotide reductase of class Ia (aerobic), alpha subunit (EC 1.17.4.1).
- topA. Site: CCACTATATATAGCGT at -71 (score 5.7). Genes: topA (PSPTO3514): DNA topoisomerase I (EC 5.99.1.2).

Regulon: NrdR regulon
Biological process: Deoxyribonucleotide biosynthesis
Effector: Deoxyribonucleotides
Regulator family: NrdR
Regulator locus tag: PSPTO0689
Regulog: NrdR - Pseudomonadaceae
